C1QBP (complement component 1, q subcomponent binding protein)
Signalling relations curated in SPIKE. Organism: Homo sapiens.

- Member of: kininogen:C1q binding protein tetramer (complex)
- Upstream: ATM regulates (effect not stated) C1QBP by phosphorylation [Kato 2008, PMID 18070599]
- Interacts with: EXOSC6 (IP) [PMID 16713569]; MAP3K3 (Y2H) [PMID 14743216, 17145710]; MMP14 (IP) [PMID 12220632, 16713569]; CWF19L2 (IP) [PMID 16713569]; MPRIP [PMID 14743216]; TEC (IP) [PMID 16713569]; NFKBIE (Y2H) [PMID 14743216, 17145710]; NFKB1 (IP) [PMID 14743216]; FBXO33 (IP) [PMID 16797541]; TNFRSF1B (Y2H) [PMID 14743216, 17145710]; TNFRSF1A (Y2H) [PMID 14743216, 17145710]; YBX1 (IP) [PMID 16713569]; TRAF1 (Y2H) [PMID 14743216, 17145710]; EPS8 (IP) [PMID 16713569]; NPEPL1 (IP) [PMID 16713569]; COPZ1 (IP) [PMID 16713569]; HABP4 (Y2H) [PMID 19523114]; LOC440264 (Y2H) [PMID 15231747]; TAB2 (Y2H) [PMID 14743216, 17145710]; RPL13A (IP) [PMID 16713569]; SIRT1 (IP) [PMID 16713569]; BAG6 (IP) [PMID 16713569]; PRRC2A (IP) [PMID 14667819, 16713569]; COIL (IP) [PMID 16713569]; BARX1 (IP) [PMID 16713569]
- Interacts with: PLSCR1 (IP) [PMID 16713569]; YWHAB [PMID 15324660]; YWHAG [PMID 15324660]; RIPK3 (Y2H) [PMID 14743216, 17145710]; RPL37 (IP) [PMID 16713569]; U2AF2 (IP) [PMID 16713569]; RPL39 (IP) [PMID 16713569]; RPLP1 (IP) [PMID 16713569]; RPS10 (IP) [PMID 16713569]; RPS8 (IP) [PMID 16713569]; RELB (Y2H) [PMID 14743216, 17145710]; REL (Y2H) [PMID 17145710]; ZNF608 (IP) [PMID 16713569]; IKBKB (Y2H) [PMID 14743216, 17145710]; FOXA2 (IP) [PMID 16713569]; HNRNPD (IP) [PMID 16713569]; RBM22 (IP) [PMID 16713569]; STK32B (IP) [PMID 16713569]; HSPA8 (IP) [PMID 16713569]; PRKCZ (IP) [PMID 16713569]; PRKD1 (IP) [PMID 16713569]; PRKCA (IP) [PMID 16713569]; PRKCD (IP) [PMID 16713569]; MAPK3 (IP) [PMID 16713569]; MAPK1 (IP) [PMID 16713569]
- Interacts with: KIAA1549L (Y2H) [PMID 14667819]; RPSA (IP) [PMID 16713569]; TRADD (Y2H) [PMID 14743216, 17145710]; HRK (IP) [PMID 16713569]; HMGB1 (IP) [PMID 16713569]; HLX (IP) [PMID 16713569]; CDH1 (Y2H) [PMID 17145710]; ZBTB3 (IP) [PMID 16713569]; MAP4K4 [PMID 14743216]; GAB1 (IP) [PMID 16713569]; SOD1 (IP) [PMID 16713569]; SRSF1 (IP) [PMID 16713569]; ZBTB45 (IP) [PMID 16713569]; MAP3K14 (Y2H) [PMID 14743216, 17145710]; NMNAT1 (IP) [PMID 16713569]